Omphalotin biosynthetic gene cluster from Omphalotus olearius (MIBiG BGC0003175)

Organism: Omphalotus olearius (NCBI taxon 72120)
Biosynthetic class: ribosomal, RiPP (RiPP type Borosin; peptidases XPC16732.1; precursor peptide OphMA, core WVIVVGVIGVIG; other crosslink between residues 1 and 12 (End-to-end cyclization))
Locus: PV026309. Evidence linking the locus to the compound: Heterologous expression [doi:10.1038/nchembio.2393]
Annotation: completeness partial, quality questionable.

Compounds
Omphalotin: C69H115N13O12, 1317.8788 Da; SMILES O=C(N([C@H](C(N[C@@](C(N([C@H](C(N([C@H](C(N(CC(N([C@H](C(N([C@@](C(N(CC(N[C@H](C(N([C@@](C(N(CC(N1)=O)C)=O)([H])[C@@H](C)CC)C)=O)C(C)C)=O)C)=O)([H])[C@@H](C)CC)C)=O)C(C)C)C)=O)C)=O)C(C)C)C)=O)C(C)C)C)=O)([H])[C@@H](C)CC)=O)C(C)C)C)[C@@H]1CC2=CNC3=CC=CC=C23; bioactivity: Antiparasitic; structure evidence: Other (Heterologous expression of OphMA in Escherichia coli) [doi:10.1038/nchembio.2393]

Annotated genes
OphMA (XPC16729.1): Methyltransferase-precursor fusion protein for omphalotin biosynthesis

References: doi:10.1038/nchembio.2393, doi:10.1080/10575639708043692